Ortholog: guanosine phosphorylase
KEGG ortholog K26212
EC: 2.4.2.15

[Reactions catalysed]
* Guanosine + Orthophosphate <=> Guanine + alpha-D-Ribose 1-phosphate (R02147)

[Pathways]
* Purine metabolism (map00230)
* Metabolic pathways (map01100)
* Nucleotide metabolism (map01232)

[Modules]
* Pentose bisphosphate pathway (nucleoside degradation), archaea, nucleoside/NMP => 3-PGA/glycerone phosphate (M00968)

[Functional classification]
* Enzymes > 2. Transferases > 2.4  Glycosyltransferases > 2.4.2  Pentosyltransferases > 2.4.2.15  guanosine phosphorylase

[Cross-references]
* COG: COG2820
* GO: 0047975

[References]
* Sato T et al. A non-carboxylating pentose bisphosphate pathway in halophilic archaea. Commun Biol 5:1290 (2022) doi:10.1038/s42003-022-04247-2
